Reaction class: N4y-N5x:C1a-*:C8y+N5x-C8y+N5x
KEGG reaction class RC03531 (atom-type changes at the reaction centre, the different atoms and the matched atoms)

## Substrate-product pairs
Toxoflavine / Reumycin

## Reactions
S-Adenosyl-L-methionine + Reumycin <=> S-Adenosyl-L-homocysteine + Toxoflavine (R12158)

## Orthologs
toxoflavin synthase [EC:2.1.1.349] (K20331)
